ethyl phenylacetate
Culex quinquefasciatus, Comparative Toxicogenomics Database, MeSH C521816

Effects on cell and tissue processes:
- ethyl phenylacetate results in increased olfactory behavior (PMID 24167245)
- ethyl phenylacetate results in increased olfactory receptor activity, in Oocytes (PMID 24167245)
- [ethyl phenylacetate results in increased olfactory receptor activity] which results in increased response to odorant, in Oocytes (PMID 24167245)
- ethyl phenylacetate results in increased positive regulation of negative chemotaxis (PMID 24167245)
